DUSP26 (Homo sapiens): relations recorded in HumanCyc
Pathway Commons derived these pairs by rule from the database's reactions. Any PMIDs belong to those reactions, and may not test the pair.

DUSP26 catalyses a step that precedes the step catalysed by GALNT1 [PMID 7592619, 8690719]; GALNT10; GALNT11; GALNT12; GALNT13; GALNT14; GALNT15; GALNT16; GALNT17; GALNT18; GALNT2; GALNT3; GALNT4; GALNT5; GALNT6; GALNT7; GALNT8; GALNT9; GALNTL6; OGT [PMID 2137449]; SELENOO [PMID 30270044]; TPST1 [PMID 9501187]; TPST2.